Glycerol degradation via glycerol kinase pathway in Nitratidesulfovibrio vulgaris (strain ATCC 29579 / DSM 644 / CCUG 34227 / NCIMB 8303 / VKM B-1760 / Hildenborough) (Desulfovibrio vulgaris)

Class: Polyol metabolism

Sub-pathway: sn-glycerol 3-phosphate from glycerol
Step 1 of 1: Glycerol kinase, gene glpK (DVU_3134), UniProt Q726H4, EC 2.7.1.30
  glycerol + ATP = sn-glycerol 3-phosphate + ADP + H(+) [RHEA:21644]
  Regulation: Inhibited by fructose 1,6-bisphosphate (FBP).
  Function: Key enzyme in the regulation of glycerol uptake and metabolism. Catalyzes the phosphorylation of glycerol to yield sn-glycerol 3-phosphate.
  Evidence for the pathway: by sequence model
